Gusb (MGI:MGI:95872)
Organism: Mus musculus
Type: Gene Ontology causal activity model

Annotated activities:
- Gusb has beta-glucuronidase activity [direct assay: PMID 4841576]
- Gusb has hydrolase activity [direct assay: PMID 19710420]
- Gusb acts causally upstream of or within carbohydrate metabolic process [direct assay: PMID 4841576]
Other statements:
- Gusb (located in extracellular region) [direct assay: PMID 19710420]
- Gusb (located in lysosome) [direct assay: PMID 4841576]